MNXR177435: RXN-9177.c

Reaction: Heliocide H2 (MNXM18318) = beta-myrcene (MNXM2022) + hemigossypolone (MNXM738948)
Not balanced or not checked.

The same reaction in each source database:
- ModelSEED rxn25421 (RXN-9177.c): Myrcene + hemigossypolone = 2 H+ + HH2
